Organism: Homo sapiens

Steps (the source gives no order; links and order are inferred where one step's product is used by another):

1.
Equation: PAR1/PAR4 => PAR1/PAR4 {active}
Enzyme or catalyst: thrombofort (F2) [extracellular region]
Where:
  PAR1/PAR4 = complex of PAR1 (F2R), PAR4 (F2RL3)
  PAR1/PAR4 {active} = complex of PAR1 (F2R), PAR4 (F2RL3)
Leads to: step 2, step 8

2.
Equation: G-alpha-i/G-beta/G-gamma => G-alpha-i/G-beta/G-gamma {active}
Enzyme or catalyst: PAR1/PAR4 {active}
Where:
  G-alpha-i/G-beta/G-gamma = complex of G-alpha-I (GNAI1), G-gamma (GNGT1), G-beta (GNB1)
  G-alpha-i/G-beta/G-gamma {active} = complex of G-alpha-I (GNAI1), G-gamma (GNGT1), G-beta (GNB1)
Leads to: step 4, step 5, step 6, step 7, step 3

3.
Equation: phosphatidylinositol phospholipase c, pi-plc (PLCB1) => phosphatidylinositol phospholipase c, pi-plc (PLCB1) {active}
Enzyme or catalyst: G-alpha-i/G-beta/G-gamma {active}
Leads to: step 10

4.
Equation: PI3K => PI3K {active}
Enzyme or catalyst: G-alpha-i/G-beta/G-gamma {active}
Where:
  PI3K = complex of PI3K regulatory subunit polypeptide 1 (PIK3R1), phosphatidylinositol-4,5-bisphosphate 3-kinase (PIK3CA)
  PI3K {active} = complex of PI3K regulatory subunit polypeptide 1 (PIK3R1), phosphatidylinositol-4,5-bisphosphate 3-kinase (PIK3CA)

5.
Equation: TAK1 (MAP3K7) => TAK1 (MAP3K7) {active}
Enzyme or catalyst: G-alpha-i/G-beta/G-gamma {active}

6.
Equation: 3',5'-cyclic amp synthetase (ADCY1) => 3',5'-cyclic amp synthetase (ADCY1) {inactive}
Enzyme or catalyst: G-alpha-i/G-beta/G-gamma {active}

7.
Equation: PYK2 (PTK2B) => PYK2 (PTK2B) {active}
Enzyme or catalyst: G-alpha-i/G-beta/G-gamma {active}

8.
Equation: G-alpha-q/G-gamma/G-beta => G-alpha-q/G-gamma/G-beta {active}
Enzyme or catalyst: PAR1/PAR4 {active}
Where:
  G-alpha-q/G-gamma/G-beta = complex of G-alpha-q (GNAQ), G-gamma (GNGT1), G-beta (GNB1)
  G-alpha-q/G-gamma/G-beta {active} = complex of G-alpha-q (GNAQ), G-gamma (GNGT1), G-beta (GNB1)

9.
Equation: phosphatidylinositol phospholipase c, pi-plc (PLCB1) => phosphatidylinositol phospholipase c, pi-plc (PLCB1) {active}
Enzyme or catalyst: G-alpha-q/G-gamma/G-beta
Leads to: step 10

10.
Equation: PIP2 => IP3 + DAG
Enzyme or catalyst: phosphatidylinositol phospholipase c, pi-plc (PLCB1) {active}
Leads to: step 12, step 11

11. Transport
Equation: calcium => calcium [cytoplasm]
Enzyme or catalyst: IP3
Leads to: step 12

12.
Equation: PKC => PKC {active}
Enzyme or catalyst: calcium [cytoplasm] | DAG
Where:
  PKC = any of PKC-alpha (PRKCA), PKC-beta (PRKCB)
  PKC {active} = any of PKC-alpha (PRKCA), PKC-beta (PRKCB)

13.
Equation: ARHA (RHOA) + gtp => ARHA (RHOA) {active} + guanosine diphosphate
Enzyme or catalyst: GEF
Where:
  GEF = any of BIG1 (ARFGEF1), GRP1 (CYTH3), GBF1, PSCD4 (CYTH4), PSCD1 (CYTH1), BIG2 (ARFGEF2), ARNO (CYTH2)
Leads to: step 14

14.
Equation: ROCK1 => ROCK1 {active}
Enzyme or catalyst: ARHA (RHOA) {active}
Leads to: step 15

15.
Equation: MLCP (PPP1R12B) => MLCP (PPP1R12B) {inactive}
Enzyme or catalyst: ROCK1 {active}

16.
Equation: G12/G13-alpha/G-beta/G-gamma => G12/G13-alpha/G-beta/G-gamma {active}
Enzyme or catalyst: PAR1/PAR4
Where:
  G12/G13-alpha/G-beta/G-gamma = complex of G-gamma (GNGT1), G12/G13-alpha, G-beta (GNB1)
  G12/G13-alpha = any of G13 (GNA13), G12 (GNA12)
  G12/G13-alpha/G-beta/G-gamma {active} = complex of G-gamma (GNGT1), G12/G13-alpha, G-beta (GNB1)
Leads to: step 17

17.
Equation: GEF => GEF {active}
Enzyme or catalyst: G12/G13-alpha/G-beta/G-gamma {active}
Where:
  GEF {active} = any of BIG1 (ARFGEF1), GRP1 (CYTH3), GBF1, PSCD4 (CYTH4), PSCD1 (CYTH1), BIG2 (ARFGEF2), ARNO (CYTH2)

18. Transport
Equation: PAR1/PAR4 => PAR1/PAR4 [cytoplasm]

Members (27): ADCY1, ARFGEF1, ARFGEF2, CYTH1, CYTH2, CYTH3, CYTH4, F2, F2R, F2RL3, GBF1, GNA12, GNA13, GNAI1, GNAQ, GNB1, GNGT1, MAP3K7, PIK3CA, PIK3R1, PLCB1, PPP1R12B, PRKCA, PRKCB, PTK2B, RHOA, ROCK1

Name of the pathway: thrombin signaling and protease-activated receptors
BioCarta (as imported by the Pathway Interaction Database) par1pathway